Equation: cyclooctat-9-en-7-ol + AH2 + O2 = cyclooctat-9-ene-5,7-diol + A + H2O
Left side:
- cyclooctat-9-en-7-ol: CHEBI:78352; formula C20H34O, charge 0; SMILES CC(C)[C@H]1CC[C@]2(C)C[C@@H]3[C@H](C)CC[C@H]3[C@@](C)(O)C/C=C/12
- AH2 [hydrogen donor]: CHEBI:17499; formula H2R, charge 0; SMILES [H]*[H]
- O2 [dioxygen]: CHEBI:15379; formula O2, charge 0; SMILES O=O
Right side:
- cyclooctat-9-ene-5,7-diol [cyclooctat-9-en-5,7-diol]: CHEBI:141020; formula C20H34O2, charge 0; SMILES CC(C)[C@H]1CC[C@]2(C)C[C@H]3[C@@H]([C@H](O)C[C@H]3C)[C@@](C)(O)C/C=C/12
- A [hydrogen acceptor]: CHEBI:13193; formula R, charge 0; SMILES *
- H2O [water]: CHEBI:15377; formula H2O, charge 0; SMILES O
Reaction SMILES (left to right): [H][C@]12C[C@@]3(C)CC[C@H](C(C)C)/C3=C/C[C@](C)(O)[C@]1([H])CC[C@@]2([H])C.[H]*[H].O=O>>[H][C@]12C[C@@]3(C)CC[C@H](C(C)C)/C3=C/C[C@](C)(O)[C@]1([H])[C@H](O)C[C@@]2([H])C.*.[H]O[H]
Status: approved, chemically balanced.

Enzymes curated in Swiss-Prot (1 proteins, 1 organisms):
- Streptomyces melanosporofaciens: cotB3 (C9K1X6; physiological direction left-to-right; experimental; PMID:19635410, PMID:27216162)

Literature: PMID:27216162, PMID:19635410

Enzyme classification: EC 1.14.99.61, cyclooctat-9-en-7-ol 5-monooxygenase
Cross-references: MetaCyc RXN-15431; KEGG R12177
Rhea entry RHEA:56820.
